# Granisetron (JAN/USAN/INN)
KEGG drug D04370
Also called: Sancuso (TN)

Properties
  Formula: C18H24N4O
  Exact mass: 312.1950
  Mol weight: 312.41

Efficacy
  Anti-emetic, Serotonin 5-HT3 receptor antagonist

Targets
  HTR3B

Pathways of the targets
  Serotonergic synapse (hsa04726)

Metabolism
  Enzyme: CYP3A4, CYP1A1

Class
  Gastrointestinal agent
  DG01489  5-HT3-receptor antagonist
  DG01762  Antiemetic
  Metabolizing enzyme substrate
  DG01891  CYP1A1 substrate
  DG01633  CYP3A/CYP3A4 substrate
  DG02913  CYP3A4 substrate

Classification
  Anatomical Therapeutic Chemical (ATC) classification > A ALIMENTARY TRACT AND METABOLISM > A04 ANTIEMETICS AND ANTINAUSEANTS > A04A ANTIEMETICS AND ANTINAUSEANTS > A04AA Serotonin (5HT3) antagonists > A04AA02 Granisetron
  USP drug classification > Antiemetics > Emetogenic Therapy Adjuncts > Granisetron
  Drug groups > Gastrointestinal agent > DG01489  5-HT3-receptor antagonist > DG00061  Granisetron
  Drug groups > Gastrointestinal agent > DG01762  Antiemetic > DG00061  Granisetron
  Drug groups > Metabolizing enzyme substrate > DG01891  CYP1A1 substrate > DG00061  Granisetron
  Drug groups > Metabolizing enzyme substrate > DG01633  CYP3A/CYP3A4 substrate > DG02913  CYP3A4 substrate > DG00061  Granisetron
  Target-based classification of drugs > Ion channels > Ligand-gated ion channels > Serotonin > HTR3B
  New drug approvals in Europe [br08329.html] > European public assessment reports (EPAR) authorised medicine
  Drug metabolizing enzymes and transporters [br08309.html] > Drug metabolizing enzymes

Comment
  Same as: C07023
  ATC code: A04AA02
  Chemical structure group: DG00061
  Product (DG00061): D04370<US> D00677<JP/US>

Cross-references
  CAS: 109889-09-0
  PubChem: 47206270
  LigandBox: D04370
  NIKKAJI: J258.427A
